Ligand: fasidotril
Type: synthetic organic

Targets:
- Angiotensin-converting enzyme [ACE] (inhibitor, inhibition; human)
- Neutral endopeptidase [MME] (inhibitor, inhibition; human)